An enzyme

Reaction
  dTDP-4-amino-2,3,4,6-tetradeoxy-alpha-D-erythro-hexopyranose + 2-oxoglutarate = dTDP-4-dehydro-2,3,6-trideoxy-alpha-D-hexopyranose + L-glutamate

Reactions in KEGG
  dTDP-4-oxo-2,3,6-trideoxy-D-glucose + L-Glutamate <=> dTDP-4-amino-2,3,4,6-tetradeoxy-D-glucose + 2-Oxoglutarate (R08931)

Substrates
  dTDP-4-amino-2,3,4,6-tetradeoxy-alpha-D-erythro-hexopyranose; 2-oxoglutarate

Products
  dTDP-4-dehydro-2,3,6-trideoxy-alpha-D-hexopyranose; L-glutamate

Pathways
  Polyketide sugar unit biosynthesis (map00523)
  Metabolic pathways (map01100)
  Biosynthesis of secondary metabolites (map01110)

Name of this enzyme: dTDP-4-dehydro-2,3,6-trideoxy-D-glucose 4-aminotransferase
EC 2.6.1.110
Class: Transferases > Transferring nitrogenous groups > Transaminases
Systematic name: dTDP-4-amino-2,3,4,6-tetradeoxy-alpha-D-erythro-hexopyranose:2-oxoglutarate aminotransferase
Also called: SpnR; TDP-4-keto-2,3,6-trideoxy-D-glucose 4-aminotransferase

Comment
  A pyridoxal-phosphate protein. The enzyme, isolated from the bacterium Saccharopolyspora spinosa, participates in the biosynthesis of forosamine.

Orthologs
  dTDP-4-dehydro-2,3,6-trideoxy-D-glucose 4-aminotransferase (spnR, K13329)

History
  EC 2.6.1.110 created 2016

References
  Hong L et al. In vitro characterization of the enzymes involved in TDP-D-forosamine biosynthesis in the spinosyn pathway of Saccharopolyspora spinosa. J Am Chem Soc 130:4954-67 (2008) PMID:18345667
